Fzd7 (MGI:MGI:108570)
GO-CAM causal activity model. Organism: Mus musculus.

Annotated activities:
- Fzd7 has Wnt receptor activity [PMID 19497282]
- Fzd7 has Wnt-protein binding [PMID 19497282]
- Fzd7 acts causally upstream of or within T cell differentiation in thymus [PMID 11265645]
- Fzd7 acts causally upstream of or within skeletal muscle satellite cell maintenance involved in skeletal muscle regeneration [PMID 19497282]
- Fzd7 acts causally upstream of or within somatic stem cell division [PMID 19497282]
- Fzd7 acts causally upstream of or within non-canonical Wnt signaling pathway [PMID 19497282]
- Fzd7 acts causally upstream of or within canonical Wnt signaling pathway [PMID 11265645]
- Fzd7 acts causally upstream of or within substrate adhesion-dependent cell spreading [PMID 18156211]
- Fzd7 has protein binding [PMID 18156211]
- Fzd7 has protein binding; input Magi3 [PMID 15195140]
Other statements:
- Fzd7 (located in plasma membrane) [PMID 18156211]